Arachidonic acid metabolism (pathway)

ModelSEED model template for human. Each reaction is followed by the functional roles that bring it into a model.

2 O2 + Arachidonate <=> PGG2 (rxn01163; conditional)
O2 + Arachidonate <=> 15(S)-HPETE (rxn01164; conditional)
  requires: arachidonate 15-lipoxygenase (EC 1.13.11.33)
2 GSH + 15(S)-HPETE <=> H2O + Oxidized glutathione + 15(S)-HETE (rxn04841; conditional)
  requires: glutathione peroxidase (EC 1.11.1.9)
NAD + 15(S)-HETE <=> NADH + H+ + 15-OxoETE (rxn03112; conditional)
  requires: 15-hydroxyicosatetraenoate dehydrogenase (EC 1.1.1.232)
NADP + 15(S)-HETE <=> NADPH + H+ + 15-OxoETE (rxn03113; conditional)
  requires: 15-hydroxyicosatetraenoate dehydrogenase (EC 1.1.1.232)
O2 + Arachidonate <=> 8(R)-HPETE (rxn01165; conditional)
  requires: arachidonate 8-lipoxygenase (EC 1.13.11.40)
O2 + Arachidonate <=> 5(S)-HPETE (rxn01166; conditional)
  requires: arachidonate 5-lipoxygenase (EC 1.13.11.34)
5(S)-HPETE <=> H2O + LTA4 (rxn02193; conditional)
  requires: arachidonate 5-lipoxygenase (EC 1.13.11.34)
H2O + LTA4 <=> Leukotriene B4 (rxn02192; conditional)
  requires: leukotriene-A4 hydrolase (EC 3.3.2.6)
NADPH + O2 + H+ + Leukotriene B4 <=> H2O + NADP + 20-OH-LTB4 (rxn02726; conditional)
O2 + Arachidonate <=> 12(S)-HPETE (rxn01167; conditional)
  requires: arachidonate 12-lipoxygenase (EC 1.13.11.31)
12(S)-HPETE <=> Hepoxilin A3 (rxn04845; conditional)
Prostaglandin H2 <=> Dinoprostone (rxn01622; conditional)
Dinoprostone <=> H2O + PGA2 (rxn01882; gapfilling)
PGA2 <=> PGC2 (rxn03428; gapfilling)
PGB2 <=> PGC2 (rxn03429; gapfilling)
Prostaglandin H2 <=> Prostaglandin D2 (rxn01623; conditional)
Prostaglandin D2 <=> H2O + PGJ2 (rxn02019; gapfilling)
PGJ2 <=> delta-12-PGJ2 (rxn03430; gapfilling)
delta-12-PGJ2 <=> H2O + 15-Deoxy-PGJ2 (rxn04870; gapfilling)
Prostaglandin H2 <=> PGI2 (rxn01624; conditional)
Prostaglandin H2 <=> Thromboxane A2 (rxn01625; conditional)
H2O + Thromboxane A2 <=> Thromboxane B2 (rxn02734; gapfilling)
H2O + PGI2 <=> 6-Keto-PGF1a (rxn02514; gapfilling)
H2O + 5,6-Epoxytetraene <=> LXA4 (rxn04838; conditional)
H2O + 5,6-Epoxytetraene <=> LXB4 (rxn04839; conditional)
O2 + Arachidonate <=> 12(R)-HPETE (rxn04844; gapfilling)
NADPH + O2 + H+ + Arachidonate <=> H2O + NADP + 20-HETE (rxn04847; conditional)
NADPH + O2 + H+ + Arachidonate <=> H2O + NADP + 19(S)-HETE (rxn04852; conditional)
  requires: unspecific monooxygenase (EC 1.14.14.1)
O2 + Arachidonate <=> 11(R)-HPETE (rxn04853; gapfilling)
NADPH + O2 + H+ + Arachidonate <=> H2O + NADP + 14,15-EET (rxn04854; conditional)
  requires: unspecific monooxygenase (EC 1.14.14.1)
H2O + 14,15-EET <=> 14,15-DHET (rxn04911; conditional)
  requires: soluble epoxide hydrolase (EC 3.3.2.10)
O2 + Arachidonate <=> 9(S)-HPETE (rxn04855; gapfilling)
NADPH + O2 + H+ + Arachidonate <=> H2O + NADP + 11,12-EET (rxn04856; conditional)
  requires: unspecific monooxygenase (EC 1.14.14.1)
H2O + 11,12-EET <=> 11,12-DHET (rxn04912; conditional)
  requires: soluble epoxide hydrolase (EC 3.3.2.10)
NADPH + O2 + H+ + Arachidonate <=> H2O + NADP + 8,9-EET (rxn04857; conditional)
  requires: unspecific monooxygenase (EC 1.14.14.1)
H2O + 8,9-EET <=> 8,9-DHET (rxn04913; conditional)
  requires: soluble epoxide hydrolase (EC 3.3.2.10)
NADPH + O2 + H+ + Arachidonate <=> H2O + NADP + 5,6-EET (rxn04858; conditional)
  requires: unspecific monooxygenase (EC 1.14.14.1)
H2O + 5,6-EET <=> 5,6-DHET (rxn04914; conditional)
  requires: soluble epoxide hydrolase (EC 3.3.2.10)
O2 + Arachidonate <=> 8(S)-HPETE (rxn04859; gapfilling)
NADPH + O2 + H+ + Arachidonate <=> H2O + NADP + 16(R)-HETE (rxn04860; conditional)
  requires: unspecific monooxygenase (EC 1.14.14.1)
NADP + 11-epi-PGF2a <=> NADPH + H+ + Prostaglandin D2 (rxn11966; conditional)
  requires: prostaglandin-F synthase (EC 1.1.1.188)
Prostaglandin H2 + trdrd <=> PGF2a + trdox (rxn16348; gapfilling)
NADP + PGF2a <=> NADPH + H+ + Dinoprostone (rxn01881; conditional)
  requires: carbonyl reductase (NADPH) (EC 1.1.1.184) OR prostaglandin-E2 9-reductase (EC 1.1.1.189)
H2O + (5Z,9E,14Z)-(11S,12S)-11,12-Epoxy-8-hydroxyeicosa-5,9,14-trienoic acid <=> (5Z,9E,14Z)-(11R,12S)-8,11,12-Trihydroxyeicosa-5,9,14-trienoic acid (rxn35582; gapfilling)
NAD + PGF2a <=> NADH + H+ + 15-Keto-PGF2a (rxn01941; conditional)
  requires: 15-hydroxyprostaglandin dehydrogenase (NAD+) (EC 1.1.1.141) OR 15-hydroxyprostaglandin-D dehydrogenase (NADP+) (EC 1.1.1.196)
GSH + LTA4 <=> Leukotriene C4 (rxn02194; conditional)
Leukotriene C4 + Amino acid <=> LTD4 + 5-L-Glutamyl amino acid (rxn11577; conditional)
H2O + LTD4 <=> Glycine + LTE4 (rxn03427; conditional)
NADPH + O2 + H+ + LTE4 <=> H2O + NADP + 20-OH-LTE4 (rxn02967; conditional)
L-Glutamate + LTE4 <=> H2O + LTF4 (rxn03523; conditional)
2 GSH + 5(S)-HPETE <=> H2O + Oxidized glutathione + 5-HETE (rxn04840; conditional)
  requires: glutathione peroxidase (EC 1.11.1.9)
H2O + Hepoxilin B3 <=> Trioxilin B3 (rxn04843; conditional)
12(S)-HPETE <=> Hepoxilin B3 (rxn04846; conditional)
15(S)-HPETE <=> 15H-11,12-EETA (rxn04848; conditional)
  requires: unspecific monooxygenase (EC 1.14.14.1)
H2O + 15H-11,12-EETA <=> 11,12,15-THETA (rxn04850; conditional)
  requires: unspecific monooxygenase (EC 1.14.14.1)
15(S)-HPETE <=> 11H-14,15-EETA (rxn04849; conditional)
  requires: unspecific monooxygenase (EC 1.14.14.1)
H2O + 11H-14,15-EETA <=> 11,14,15-THETA (rxn04851; conditional)
  requires: unspecific monooxygenase (EC 1.14.14.1)